Pathway figure: Metagenomic Insights into the Metabolic and Ecological Functions of Abundant Deep-Sea Hydrothermal Vent DPANN Archaea
Paper: Metagenomic Insights into the Metabolic and Ecological Functions of Abundant Deep-Sea Hydrothermal Vent DPANN Archaea. Ruining Cai, et al. Appl Environ Microbiol. 2021 May;87(9):e03009-20. PMC8091004, F5

Caption: Inferred physiologic capabilities of DPANN-HV. Metabolic pathway predictions were generated using the previous KEGG annotations and core gene analyses. Dashed lines indicate pathways that are absent, and lines with different colors indicate the frequency of pathways present in DPANN-HV genomes. Gene details are provided in Data Set S5. Hyd, hydrogenases; APS, adenosine 5′-phosphosulfate; FAICAR, 5-aminoimidazole-4-carboxamide ribonucleotide; PRPP, phosphoribosyl pyrophosphate.
